RosC, Cytochrome P450 (MITE MITE0000498; uniprot A0A7H8XFM0, genpept QLD23833.1)

Organism: Micromonospora carbonacea
Cluster: rosamicin (MIBiG BGC0002086)
Cofactors: Heme, NADP, Fe
Hydroxylation and dehydrogenation were performed sequentially by RosC to form the formyl group at C-20 in rosamicin biosynthesis.

Reaction 1: oxidation. Two-step oxidation (hydroxylation and dehydrogenation)
  CC[C@H]1C[C@@H](C)C(=O)C=C[C@]2(C)O[C@@H]2[C@H](C)[C@@H](CC)OC(=O)C[C@@H](O)[C@H](C)[C@H]1OC1OC(C)CC(N(C)C)C1O => CC[C@H]1OC(=O)C[C@@H](O)[C@H](C)[C@@H](OC2OC(C)CC(N(C)C)C2O)[C@@H](CC=O)C[C@@H](C)C(=O)C=C[C@]2(C)O[C@@H]2[C@@H]1C
  reaction SMARTS: [#6:1]-[#6:2]-[#6@:3]1\[#8:22]-[#6:21](=[#8:25])-[#6:20]-[#6@@:18](\[#8:23])-[#6@:17](\[#6:19])-[#6@@:16](\[#8:24]-[#6:29]2-[#8:35]-[#6:33](-[#6:34])-[#6:32]-[#6:31](-[#7:36](-[#6:38])-[#6:37])-[#6:30]-2-[#8:39])-[#6@@:12](\[#6:14]-[#6:15])-[#6:11]-[#6@@:10](\[#6:13])-[#6:9](=[#8:26])-[#6:8]=[#6:7]-[#6@@:6]2(/[#8:40]/[#6@:5]-2-[#6@@:4]-1/[#6:27])-[#6:28]>>[#6:1]-[#6:2]-[#6@:3]1\[#8:22]-[#6:21](=[#8:25])-[#6:20]-[#6@@:18](\[#8:23])-[#6@:17](\[#6:19])-[#6@@:16](\[#8:24]-[#6:29]2-[#8:35]-[#6:33](-[#6:34])-[#6:32]-[#6:31](-[#7:36](-[#6:38])-[#6:37])-[#6:30]-2-[#8:39])-[#6@@:12](\[#6:14]-[#6:15]=[#8])-[#6:11]-[#6@@:10](\[#6:13])-[#6:9](=[#8:26])-[#6:8]=[#6:7]-[#6@@:6]2(/[#8:40]/[#6@:5]-2-[#6@@:4]-1/[#6:27])-[#6:28]
  evidence: Heterologous expression, Knock-out studies; doi:10.1128/aac.02092-12

References: doi:10.1128/aac.02092-12